Organism: Homo sapiens
Source: CORUM
Purification: affinity chromatography technology; coimmunoprecipitation; cosedimentation
Reference: PMID 17545166

Subunits (8):
- CHTF18 (chromosome transmission fidelity factor 18): Chromosome transmission fidelity protein 18 homolog
- CHTF8 (chromosome transmission fidelity factor 8): Chromosome transmission fidelity protein 8 homolog
- DSCC1 (DNA replication and sister chromatid cohesion 1): Sister chromatid cohesion protein DCC1
- POLH (DNA polymerase eta): DNA polymerase eta
- RFC2 (replication factor C subunit 2): Replication factor C subunit 2
- RFC3 (replication factor C subunit 3): Replication factor C subunit 3
- RFC4 (replication factor C subunit 4): Replication factor C subunit 4
- RFC5 (replication factor C subunit 5): Replication factor C subunit 5

Complex: CTF18-cohesion-RFC-POLH complex
The interaction of CTF18-cohesion-RFC complex with DNA-polymerase eta allows DNA replication fork to overcome interference by various template structures, including damaged DNA and DNA-protein complexes that maintain chromosome cohesion.
Functions: DNA binding; nucleus; DNA replication; DNA repair; DNA recombination
